Curated chemical-gene interactions, Comparative Toxicogenomics Database
Organism: organism not stated

Interactions in context:
- COMT protein results in increased metabolism of the compound (PMID 20600213)
- COMT protein results in increased metabolism of and results in decreased activity of the compound (PMID 18497090)
- CYP1B1 protein affects the chemical synthesis of the compound (PMID 15901486)
- CYP1B1 protein results in increased chemical synthesis of the compound (PMID 18456490, 18497090)

Compound: 4-hydroxyestradiol (MeSH C014036)
